MNXR154656: Aminopeptidase

Reaction: Ala-His (MNXM1092538) + H2O (WATER) = L-alanine (MNXM1105732) + L-histidine (MNXM1107769)
Not balanced or not checked.
Compounds:
- Ala-His (MNXM1092538; biggM:ala_his)
- H2O (WATER; mnx:WATER), H2O, charge 0, SMILES [H]O[H]
- L-alanine (MNXM1105732; chebi:57972), C3H7NO2, charge 0, SMILES C[C@H]([NH3+])C(=O)[O-]
- L-histidine (MNXM1107769; chebi:57595), C6H9N3O2, charge 0, SMILES [NH3+][C@@H](CC1=CNC=N1)C(=O)[O-]

The same reaction in each source database:
- BiGG AMPEP7 (Aminopeptidase): L-Alanine + L-Histidine = H2O H2O + Ala-His
